Biological regulatory network (BRN) of IP3R with tumor suppressor and onco-proteins
Biological Regulatory Network (BRN) Analysis and Molecular Docking Simulations to Probe the Modulation of IP3R Mediated Ca2+ Signaling in Cancer. Humaira Ismatullah, et al. Genes (Basel). 2021 Jan;12(1):34. PMC7823498, F1

Biological regulatory network (BRN) of IP3R with tumor suppressor and onco-proteins. The IP3 mediated Ca+2 signals play an important role in cell proliferation via the Nuclear Factor of Activated T-cells (NFAT) pathway triggered by Calcineurin. It also mediates cell migration by activating Ca2+/CaM-dependent phosphatase and Ca2+/CaM-kinases (CaMK). Whereas upon inhibition of IP3R, the activated Calcineurin also triggers the downstream apoptotic pathway by de-phosphorylating BAD that results in activation of members of the Bcl-2/Bax family.

Text mining of the figure suggests these Homo sapiens genes: PML, PTEN, MTOR, BAD, BAX
